Organism: Homo sapiens
Category: Metabolite Pathway / Drug Metabolism

Summary
Benazepril (trade name: Lotensin) belongs to the class of drugs known as angiotensin-converting enzyme (ACE) inhibitors and is used primarily to lower high blood pressure (hypertension). This drug can also be used in the treatment of congestive heart failure and type II diabetes. Benazepril is a prodrug which, following oral administration, undergoes biotransformation in vivo into its active form benazeprilat via cleavage of its ester group by the liver. Angiotensin-converting enzyme (ACE) is a component of the body's renin–angiotensin–aldosterone system (RAAS) and cleaves inactive angiotensin I into the active vasoconstrictor angiotensin II. ACE (or kininase II) also degrades the potent vasodilator bradykinin. Consequently, ACE inhibitors decrease angiotensin II concentrations and increase bradykinin concentrations resulting in blood vessel dilation and thereby lowering blood pressure.

Reactions
1. Benazepril => Benazeprilat
2. Transport: Benazeprilat => Benazeprilat [Extracellular Space]

Regulation
Inhibition (-): Angiotensin-converting enzyme (ACE) [Extracellular Space]; Benazeprilat [Extracellular Space]; Benazeprilat inhibition of Angiotensin-converting enzyme

Linked pathways
Benazeprilat inhibition of Angiotensin-converting enzyme

Proteins
Angiotensin-converting enzyme (ACE, P12821)

Metabolites
Benazepril; Benazeprilat

References
PMID 1720384, PMID 1649623, PMID 10769174, PMID 10969042

Pathway: Benazepril Metabolism Pathway (SMP0000591, PW000567)